MNXR174993: ATP phosphohydrolase (lipopolysaccharide-exporting)

Reaction: H(+) [side 1] + ADP [side 1] + lipid A (E. coli) [side 2] + phosphate [side 1] = ATP [side 1] + lipid A (E. coli) [side 1] + H2O [side 1]
Mass and charge balanced. Transport between compartments.
Compounds:
- H(+) (MNXM1; mnx:PROTON), H, charge 1, SMILES [H+]
- ADP (MNXM40333; chebi:456216), C10H12N5O10P2, charge -3, SMILES NC1=NC=NC2=C1N=CN2[C@@H]1O[C@H](COP(=O)([O-])OP(=O)([O-])[O-])[C@@H](O)[C@H]1O
- lipid A (E. coli) (MNXM4655; chebi:134257), C94H174N2O25P2, charge -4, SMILES CCCCCCCCCCCCCC(=O)O[C@H](CCCCCCCCCCC)CC(=O)O[C@@H]1[C@@H](NC(=O)C[C@@H](CCCCCCCCCCC)OC(=O)CCCCCCCCCCC)[C@H](OC[C@H]2O[C@H](OP(=O)([O-])[O-])[C@H](NC(=O)C[C@H](O)CCCCCCCCCCC)[C@@H](OC(=O)C[C@H](O)CCCCCCCCCCC)[C@@H]2O)O[C@H](CO)[C@H]1OP(=O)([O-])[O-]
- phosphate (MNXM9; chebi:43474), HO4P, charge -2, SMILES [H]OP(=O)([O-])[O-]
- ATP (MNXM3; chebi:30616), C10H12N5O13P3, charge -4, SMILES NC1=NC=NC2=C1N=CN2[C@@H]1O[C@H](COP(=O)([O-])OP(=O)([O-])OP(=O)([O-])[O-])[C@@H](O)[C@H]1O
- H2O (WATER; mnx:WATER), H2O, charge 0, SMILES [H]O[H]
EC numbers: 3.6.3.39 (Transferred entry: 7.5.2.5)

The same reaction in each source database:
- ModelSEED rxn18687 (ATP phosphohydrolase (lipopolysaccharide-exporting); 3.6.3.39-RXN.cp.metaexp.CPD0-1283_CPD0-1283; lipopolysaccharide-transporting ATPase): H2O [inside] + ATP [inside] + Diphosphoryl hexaacyl lipid A [inside] = ADP [inside] + Phosphate [inside] + H+ [inside] + Diphosphoryl hexaacyl lipid A [outside]
